Trabectedin
Homo sapiens, Comparative Toxicogenomics Database, MeSH D000077606

Trabectedin results in increased expression of mRNA:
- ACO1, HIF1A, TFRC (PMID 36396105)
- E2F1 (PMID 15961672)

Trabectedin results in increased expression of protein:
- ACO1, HIF1A, KEAP1, TFRC (PMID 36396105)

Trabectedin results in decreased expression of mRNA:
- CCNA2, CCNB1, CCNB2 (PMID 15961672)
- GPX4 (PMID 36396105)

Trabectedin results in decreased expression of protein:
- GPX4, NFE2L2 (PMID 36396105)

Interactions in context:
- Everolimus inhibits the reaction [MTOR results in decreased susceptibility to Trabectedin] (PMID 21622721)
- MTOR results in decreased susceptibility to Trabectedin (PMID 21622721)
- ZNF93 protein results in decreased susceptibility to Trabectedin (PMID 19742314)

Effects on cell and tissue processes:
- Deferoxamine inhibits the reaction [Trabectedin results in increased cell death], in A549 Cells (PMID 36396105)
- ferrostatin-1 inhibits the reaction [Trabectedin results in increased cell death], in A549 Cells (PMID 36396105)
- liproxstatin-1 inhibits the reaction [Trabectedin results in increased cell death], in A549 Cells (PMID 36396105)
- Trabectedin results in increased cell death, in A549 Cells (PMID 36396105)
- [Trabectedin affects glutathione metabolic process] which results in decreased abundance of Glutathione, in A549 Cells (PMID 36396105)
- [Trabectedin affects iron ion homeostasis] which results in increased abundance of Iron, in A549 Cells (PMID 36396105)
- Trabectedin results in increased positive regulation of ferroptosis, in A549 Cells (PMID 36396105)
- Acetylcysteine inhibits the reaction [[Trabectedin affects reactive oxygen species metabolic process] which results in increased abundance of Reactive Oxygen Species], in A549 Cells (PMID 36396105)
- Deferoxamine inhibits the reaction [[Trabectedin affects reactive oxygen species metabolic process] which results in increased abundance of Reactive Oxygen Species], in A549 Cells (PMID 36396105)
- ferrostatin-1 inhibits the reaction [[Trabectedin affects reactive oxygen species metabolic process] which results in increased abundance of Reactive Oxygen Species], in A549 Cells (PMID 36396105)
- IDF-11774 inhibits the reaction [[Trabectedin affects reactive oxygen species metabolic process] which results in increased abundance of Reactive Oxygen Species], in A549 Cells (PMID 36396105)
- liproxstatin-1 inhibits the reaction [[Trabectedin affects reactive oxygen species metabolic process] which results in increased abundance of Reactive Oxygen Species], in A549 Cells (PMID 36396105)
- SYP-5 compound inhibits the reaction [[Trabectedin affects reactive oxygen species metabolic process] which results in increased abundance of Reactive Oxygen Species], in A549 Cells (PMID 36396105)
- [Trabectedin affects reactive oxygen species metabolic process] which results in increased abundance of Reactive Oxygen Species, in A549 Cells (PMID 36396105)
